RPL4B (SGD:S000002419)
GO-CAM causal activity model. Organism: Saccharomyces cerevisiae S288C.

Annotated activities:
- RPL4B acts in cytoplasmic translation [curator inference: PMID 22096102]
- RPL4B has structural constituent of ribosome [curator inference: PMID 22096102]
Other statements:
- RPL4B (located in cytoplasm) [high throughput direct assay: PMID 11914276]
- RPL4B (part of cytosolic large ribosomal subunit) [direct assay: PMID 22096102]